Organism: Escherichia coli K-12 MG1655
General function: proteolysis

Gene Ontology:
Function: aspartic-type endopeptidase activity; endopeptidase activity; integral component of membrane; plasma membrane; proteolysis

Protein: Leader peptidase PppA (pppA, b2972, UniProt Q46836)